Camellia oil (JP18)
KEGG drug D05289
Also called: Tsubaki oil (TN)

Properties
  Source: Camellia japonica

Efficacy
  Pharmaceutic aid (ointment base)

Classification
  Crude drugs > Dicot plants: asterids > Theaceae (tea family)
  Drugs listed in the Japanese Pharmacopoeia > Crude drugs

Comment
  Camellia japonica (Theaceae) peeled seed fatty oil
  Product (mixture): D04798<JP>

Cross-references
  CAS: 68916-73-4
  PubChem: 17398269
